Polyprotein P1234 (gene (REFSEQ) SEMLIKI FOREST VIRUS; NONSTRUCTURAL POLYPROTEIN, UniProt P08411, HMDBP12379); also called P1234, Non-structural polyprotein

Organism: Semliki Forest virus
EC: 2.1.1.-, 2.7.7.-, 3.4.22.-, 3.6.1.15, 3.6.1.74, 3.6.4.13, 3.2.2.-, 2.7.7.19, 2.7.7.48
Specific function: Inactive precursor of the viral replicase, which is activated by cleavages carried out by the viral protease nsP2.The early replication complex formed by the polyprotein P123 and nsP4 synthesizes minus-strand RNAs (By similarity). As soon P123 is cleaved into mature proteins, the plus-strand RNAs synthesis begins (By similarity).The early replication complex formed by the polyprotein P123' and nsP4 synthesizes minus-strand RNAs (Probable). Polyprotein P123' is a short-lived polyprotein that accumulates during early stage of infection (Probable). As soon P123' is cleaved into mature proteins, the plus-strand RNAs synthesis begins (Probable).Cytoplasmic capping enzyme that catalyzes two virus-specific reactions: methyltransferase and nsP1 guanylyltransferase (PubMed:7831320). mRNA-capping is necessary since all viral RNAs are synthesized in the cytoplasm, and host capping enzymes are restricted to the nucleus (Probable). The enzymatic reaction involves a covalent link between 7-methyl-GMP and nsP1, whereas eukaryotic capping enzymes form a covalent complex only with GMP (Probable). nsP1 capping consists in the following reactions: GTP is first methylated into 7-methyl-GMP and then is covalently linked to nsP1 to form the m7GMp-nsP1 complex from which 7-methyl-GMP complex is transferred to the mRNA to create the cap structure (Probable). NsP1 is also needed for the initiation of the minus-strand RNAs synthesis (By similarity). Probably serves as a membrane anchor for the replication complex composed of nsP1-nsP4 (Probable). Palmitoylated nsP1 is remodeling host cell cytoskeleton, and induces filopodium-like structure formation at the surface of the host cell (By similarity).Multifunctional protein whose N-terminus is part of the RNA polymerase complex and displays NTPase, RNA triphosphatase and helicase activities (PubMed:8057461, PubMed:10217401, PubMed:10748213). NTPase and RNA triphosphatase are involved in viral RNA capping and helicase keeps a check on the dsRNA replication intermediates (Probable). The C-terminus harbors a protease that specifically cleaves and releases the mature proteins (PubMed:11257180). Required for the shutoff of minus-strand RNAs synthesis (PubMed:16352561). Specifically inhibits the host IFN response by promoting the nuclear export of host STAT1 (By similarity). Also inhibits host transcription by inducing rapid proteasome-dependent degradation of POLR2A, a catalytic subunit of the RNAPII complex (PubMed:22514352, PubMed:17108023). The resulting inhibition of cellular protein synthesis serves to ensure maximal viral gene expression and to evade host immune response (Probable).Seems to be essential for minus-strand RNAs and subgenomic 26S mRNAs synthesis (By similarity). Displays mono-ADP-ribosylhydrolase activity (Probable). ADP-ribosylation is a post-translational modification that controls various processes of the host cell and the virus probably needs to revert it for optimal viral replication (Probable). Binds proteins of FXR family and sequesters them into the viral RNA replication complexes thereby inhibiting the formation of host stress granules on viral mRNAs (Probable). The nsp3'-FXR complexes bind viral RNAs and probably orchestrate the assembly of viral replication complexes, thanks to the ability of FXR family members to self-assemble and bind DNA (Probable).Seems to be essential for minus-strand RNAs and subgenomic 26S mRNAs synthesis (By similarity). Displays mono-ADP-ribosylhydrolase activity (By similarity). ADP-ribosylation is a post-translational modification that controls various processes of the host cell and the virus probably needs to revert it for optimal viral replication (By similarity). Binds proteins of G3BP family and sequesters them into the viral RNA replication complexes thereby inhibiting the formation of host stress granules on viral mRNAs (PubMed:23087212). The nsp3-G3BP complexes bind viral RNAs and probably orchestrate the assembly of viral replication complexes, thanks to the ability of G3BP family members to self-assemble and bind DNA (PubMed:27383630).RNA dependent RNA polymerase (By similarity). Replicates genomic and antigenomic RNA by recognizing replications specific signals. The early replication complex formed by the polyprotein P123 and nsP4 synthesizes minus-strand RNAs (By similarity). The late replication complex composed of fully processed nsP1-nsP4 is responsible for the production of genomic and subgenomic plus-strand RNAs (By similarity).
Domains: A1pp; (PF01661), RdRP_2 (PF00978), Viral_helicase1 (PF01443), Vmethyltransf (PF01660), Peptidase_C9 (PF01707)

Gene Ontology
Biological process: 7-methylguanosine mRNA capping; suppression by virus of host type I interferon-mediated signaling pathway; suppression by virus of host STAT1 activity; viral RNA genome replication; suppression by virus of host RNA polymerase II activity; transcription, DNA-dependent
Cellular component: host cell plasma membrane; host cell nucleus; host cell filopodium; host cell cytoplasmic vesicle membrane; membrane
Molecular function: mRNA methyltransferase activity; metal ion binding; ATP binding; GTP binding; RNA binding; polynucleotide adenylyltransferase activity; cysteine-type peptidase activity; RNA helicase activity; nucleoside-triphosphatase activity; RNA-directed RNA polymerase activity; polynucleotide 5'-phosphatase activity

References
PMID 2904446, PMID 10888610, PMID 16391235, PMID 3488539, PMID 10775594, PMID 16501123, PMID 1386484, PMID 8057461, PMID 7747433, PMID 7831320, PMID 8910486, PMID 8610462, PMID 8985362, PMID 9811773, PMID 10357827, PMID 10217401, PMID 10748213, PMID 11257180, PMID 11104756, PMID 12917405, PMID 15930128, PMID 16352561, PMID 10984480, PMID 17108023, PMID 22514352, PMID 27383630, PMID 18753222, PMID 11410598, PMID 17093195, PMID 17652399, PMID 17554031, PMID 23087212, PMID 24623412, PMID 25658430, PMID 28104453, PMID 29695431